A human gene variant entry

## Variations
  mutations; OmimVar: 608210

## Networks
  Glycosaminoglycan biosynthesis (nt06029)

## Diseases
  Multiple exostoses (H00122)

This variant is EXT2 mutation.
KEGG variant 2132v1, Homo sapiens
Type: Loss of function
Gene: EXT2  exostosin glycosyltransferase 2

## References
  Gentile M et al. Novel exostosin-2 missense variants in a family with autosomal recessive exostosin-2-related syndrome: further evidences on the phenotype. Clin Genet 95:165-171 (2019) PMID:30288735
